Necroptosis and RIPK1-mediated neuroinflammation in CNS diseases
Necroptosis and RIPK1-mediated neuroinflammation in CNS diseases. Junying Yuan, et al. Nat Rev Neurosci. 2019 Jan;20(1):19-33. PMC6342007, F2

The domain structure of receptor-interacting protein 1 (RIPK1) consists of an N-terminal kinase domain, an intermediate domain and a C-terminal death domain (DD). The N-terminal kinase domain is crucial for RIPK1-dependent apoptosis and necroptosis. The cleavage of RIPK1 at D324 by caspase-8 blocks the activation of RIPK1 by separating the kinase domain from the C-terminal DD, which is critical for mediating RIPK1 activation by dimerization. Autophosphorylation of Ser14/15 and Ser166 of RIPK1 are biomarkers of its kinase activation. K115 in activated RIPK1 is ubiquitylated by the E3 ubiquitin ligase pellino 1 (PELI1). The kinase TBK1 phosphorylates T189 RIPK1 to suppress its activation. The intermediate domain of RIPK1 is involved in regulating nuclear factor-κB (NF-κB) signalling. RIPK1 can be ubiquitylated on multiple residues within this domain; one of these sites, Lys377, is a crucial residue that can be ubiquitylated by E3 ubiquitin ligases such as cellular inhibitor of apoptosis 1 (cIAP1) or cIAP2 and parkin. The Lys377 residue also serves as a binding hub for downstream signalling, including the NF-κB signalling pathway, by recruiting K63 ubiquitin binding proteins TAK1-binding protein 2 (TAB2) or TAB3, which in turn promote the activation of transforming-growth-factor-β-activated kinase 1 (TAK1). Activated TAK1 mediates multiple inhibitory phosphorylations of RIPK1 directly and indirectly by promoting the activation of IκB kinases (IKKs) and MAPK-activated protein kinase 2 (MK2). TBK1 mediates inhibitory phosphorylation of RIPK1 on T189 to block its substrate recognition in autophosphorylation-mediated activation. The receptor-interacting protein homotypic interaction motif (RHIM) within the intermediate domain of RIPK1 mediates homotypic binding with the RHIM of RIPK3 to promote downstream signalling in necroptosis and inflammation. The C-terminal DD of RIPK1 mediates heterodimerization with the death domains of TNFR1, TRADD and FADD, as well as homodimerization with itself to mediate the activation of N-terminal kinase domain. M1 ubiquitylation of RIPK1 by the linear ubiquitylation assembly complex (LUBAC) suppresses RIPK1 activation by enabling the recruitment of multiple UBAN-containing ubiquitin-binding proteins, including NEMO, ABIN1 and OPTN, which promote the activation of IKKs (NEMO), recruit A20 (ABIN1) or regulate K48 ubiquitylation of RIPK1 (OPTN).

Possible Homo sapiens genes, matched automatically to the figure's text: RIPK3, TBK1, RIPK1, TRADD, FADD, PELI1, OPTN, TAB3, TAB2, SPATA2, CYLD
